Pathway figure: Pathway of thymidylate synthesis and primary site of action of inhibitors
Paper: Chemical and genetic validation of dihydrofolate reductase–thymidylate synthase as a drug target in African trypanosomes. Natasha Sienkiewicz, et al. Mol Microbiol. 2008 Jul;69(2):520-533. PMC2610392, F1

Caption: Pathway of thymidylate synthesis and primary site of action of inhibitors. SHMT, serine hydroxymethyltransferase; DHFR, dihydrofolate reductase; TS, thymidylate synthase; O/129, 2,4-diamino-6,7-diispropylpteridine; PTR1, pteridine reductase 1; TK, thymidine kinase; H2F, dihydrofolate; H4F, tetrahydrofolate; CH2-CH4F, 5, 10-methylene-tetrahydrofolate; FdUMP, 5-fluorodeoxyuridylate; GCS, glycine cleavage system.
